Organism: Homo sapiens

Receptors in cell-cell communication lists:
FOLR1 (Folate receptor alpha): listed by Qiao 2014

Ligand: TYMP
Protein name: Thymidine phosphorylase